Therapeutic targeting of trained immunity
Therapeutic targeting of trained immunity. Willem J. M. Mulder, et al. Nat Rev Drug Discov. ;18(7):553-566. PMC7069501, F3

Changes in glucose (purple pathway) or lipid (light blue pathway) metabolism may both lead to epigenetic modifications underlying cytokine expression. Metabolic switching towards aerobic glycolysis results in epigenetic modifications in innate immune cells and enhanced secretion of pro-inflammatory cytokines. The role of glycolysis as a pathway that drives the induction of trained immunity in monocytes is demonstrated by the blockade of glycolysis by incubation of cells with 2-deoxy-d-giucose (2-DG). The pharmacological modulation of rate-limiting glycolysis enzymes with 2-DG inhibits the generation of histone marks underlying trained immunity. Oxidized low-density lipoprotein (oxLDL) induces trained immunity (light blue pathway). OxLDL-dependent activation of NLRP3 leads to trained immunity. CD36 internalization, cholesterol crystal formation and NLRP3 activation can be inhibited by cytochalasin D (CYTOD), methyl-β-cyclodextrin (MβCD) and Z-VAD-FMK, respectively. The cholesterol synthesis pathway (yellow), through mevalonate, is linked to the induction of trained immunity. Inhibition of cholesterol synthesis with fluvastatin downregulates H3K4 trimethylation (H3K4me3) and prevents the induction of trained immunity and the production of pro-inflammatory cytokines. Mevalonate induces trained immunity by epigenetic reprograming of macrophages, which is prevented by inhibitors of enzymes downstream of 3-hydroxy-3-methyl-glutaryl-coenzyme A (HMG-CoA) reductase (HMG-CoAi). In trained immunity, the most widely studied pattern recognition receptors (PRRs) are the C-type lectin receptor dectin 1 (REF.) (dark blue pathway), which is involved in antifungal immunity and can be activated by β-glucan, and nucleotide-binding oligomerization domain-containing protein 2 (NOD2; green pathway), which recognizes bacterial molecules, such as muramyl dipeptide (MDP). Dectin 1-mediated macrophage activation induces specific epigenetic marks that lead to trained immunity. This pathway is inhibited by metformin, rapamycin and ascorbate, which target AKT, mechanistic target of rapamycin (mTOR) and hypoxia-inducible factor 1α (HIFlα), respectively. Peptidoglycan (PepG) is a pathogen-associated molecular pattern (PAMP) that synergizes with endotoxin to cause the release of inflammatory cytokines,. MDP is the smallest PepG-derived molecular structure that can engage NOD2 (REF.). NOD2 activation and signalling through nuclear factor (NF)-κB stimulates epigenetic rewiring of macrophages and induces trained immunity. This activation of macrophages is inhibited by butyrate, which prevents histone acetylation. Finally, certain cytokines, such as granulocyte-macrophage colony-stimulating factor (GM-CSF), can induce trained immunity, resulting in increased tumour necrosis factor (TNF) production upon subsequent lipopolysaccharide (LPS) stimulation. This process is dependent on MAPKs, ERK1 and ERK2 (REF.). H3K18ac, H3K18 acetylation; H3K27ac, H3K27 acetylation; HATi, histone acetyl transferase inhibitor; HDACi, histone deacetylase inhibitor; HMTi, histone methyltransferase inhibitor; IL, interleukin.

Candidate Homo sapiens genes, from OCR of the figure and alias matching: CD36, MTOR, NLRP3, NOD2, IL1B, TNF
